SPTY2D1 (Homo sapiens): relations recorded in Comparative Toxicogenomics Database
Gene-to-gene relations here were derived automatically, often by joining two papers through a shared chemical. They need not mean that one gene acts on the other.

SPTY2D1 has its expression controlled by INS [PMID 28628672].
SPTY2D1 is affected by (-)-epigallocatechin 3-gallate [PMID 22079256]; 2,3,7,8-tetrachlorodibenzodioxine [PMID 21632981, 34747641]; 3-isobutyl-1-methyl-7H-xanthine [PMID 28628672]; CGP 52608 [PMID 28238834]; Copper [PMID 24690739]; Delta(9)-tetrahydrocannabinol [PMID 29691375]; FR900359 [PMID 37730182]; Silver [PMID 26014281]; Zinc deficiency [PMID 18593933]; acrylamide [PMID 32763439]; aflatoxin B1 [PMID 27153756, 30157460]; benzo[a]pyrene diol epoxide I [PMID 20018196]; bisphenol F [PMID 28628672]; bortezomib [PMID 20977926]; cadmium dichloride [PMID 26472689]; cisplatin [PMID 27392435]; cyclosporin A [PMID 25562108]; dexamethasone [PMID 28628672]; disulfiram [PMID 24690739]; doxorubicin [PMID 29803840]; indometacin [PMID 28628672]; melphalan [PMID 22363485]; methylisothiazolinone [PMID 31629900]; methylmercury chloride [PMID 28001369]; nickel atom [PMID 25583101].
SPTY2D1 is affected by potassium chromate [PMID 22079256]; ribonucleotide; trichostatin A [PMID 28542535]; tunicamycin [PMID 22378314]; valproic acid [PMID 29154799].
SPTY2D1 is in a complex with RORA.